Pathway figure: Designing Microbial Cell Factories for the Production of Chemicals
Paper: Designing Microbial Cell Factories for the Production of Chemicals. Jae Sung Cho, et al. JACS Au. 2022 Aug 22;2(8):1781-1799. PMC9400054, F8

Caption: Design tools and strategies for the construction of microbial cell factories. (A) Molecular tools for the introduction of biosynthetic pathways to host cells. (B) Engineering enzymes using rational design, directed evolution and computational de novo design approaches. (C) Substrate channeling strategies toward product formation. (D) Genome-scale metabolic models driven by omics data and artificial intelligence. (E) Chassis random mutagenesis using ARTP and genome shuffling methods. (F) Increasing tolerance to target chemicals using ALE and process engineering. (G) Transporter engineering for the export and import of metabolites. (H) Engineering storage capacities for metabolites and energy. (I) Increasing membrane area by morphology engineering. (J) Antibiotics-free systems. The abbreviations are as follows: AI, artificial intelligence; ALE, adaptive laboratory evolution; ARTP, atmospheric and room-temperature plasma; FAs, fatty acids; IMV, inner membrane vesicles; OMV, outer membrane vesicles; PHB, polyhydroxybutyrate; RBS, ribosome binding site; TAGs, triacylglycerols; β-OX, β-oxidation pathway.
